2,5-DCHQ (cpd21980) in ModelSEED biochemistry

formula C6H4Cl2O2, charge 0, mass 178.0; SMILES Oc1cc(Cl)c(O)cc1Cl; InChIKey AYNPIRVEWMUJDE-UHFFFAOYSA-N

Synonyms: 2,5-dichloro-p-quinol; 2,5-dichlorohydroquinol

MetaCyc 25-DICHLOROHYDROQUINONE

Formed in:
- NAD + 2,5-Dichloro-2,5-cyclohexadiene-1,4-diol => NADH + H+ + 2,5-DCHQ (rxn20042, EC 1.1.-.-)
- FADH2 + 2,5-Dichlorohydroquinone => FAD + 2 H+ + 2,5-DCHQ (rxn22770)
- H+ + Cl- + Chloroquinol => 2 GSH + 2,5-DCHQ (rxn40885)
Consumed in:
- 2 GSH + 2,5-DCHQ <=> H+ + Cl- + Oxidized glutathione + Chloroquinol (rxn20043)
- O2 + FADH2 + 2,5-DCHQ => H2O + FAD + 2 H+ + Cl- + 5-chlorohydroxyquinone (rxn20879, EC 1.14.14.-)